Reaction: thiosulfate + O-acetyl-L-serine = acetate + S-Sulfo-L-cysteine
Not balanced or not checked.

The same reaction in each source database:
- BiGG: Acetate + H+ + S-Sulfo-L-cysteine = O-Acetyl-L-serine + Thiosulfate
- BiGG: Acetate + H+ + S-Sulfo-L-cysteine = Thiosulfate + O-Acetyl-L-serine
- BiGG: Acetate + S-Sulfo-L-cysteine = O-Acetyl-L-serine + Thiosulfate

Names: O3-Acetyl-L-serine acetate-lyase (adding hydrogen sulfide), cytosol; O3-Acetyl-L-serine acetate-lyase (adding hydrogen sulfide), chloroplast; O3-Acetyl-L-serine acetate-lyase (adding hydrogen sulfide), mitochondria; O-acetyl-L-serine sulfhydrylase; cysteine synthase
EC numbers: 2.5.1.47 (cysteine synthase)
Source identifiers: BiGG ACSERSULL, BiGG ACSERSULLh, BiGG ACSERSULLm, BiGG SLCYSS
MetaNetX MNXR152864
